One subsystem of OptFlux repository model iCyj826, a genome-scale metabolic model of an organism that the file does not name: 16 reactions and 13 genes.
The model file names no subsystems; reactions are grouped by the subsystem or pathway that their identifiers have in BiGG, VMH, KEGG or MetaCyc, so a group may be only a fragment of its pathway.

1. 2-Amino-4-hydroxy-6-(erythro-1,2,3-trihydroxypropyl), EC 4.2.3.12
   7,8-Dihydroneopterin 3'-triphosphate -> H+ + Triphosphate + 6-Pyruvoyltetrahydropterin  (cytosol)
   Genes: Cyan7822_4179 or Cyan7822_1992

2. 6-Lactoyl-5,6,7,8-tetrahydropterin:NADP+ 2'-oxidoreductase, EC 1.1.1.153
   H+ + NADPH + 6-Pyruvoyltetrahydropterin -> NADP + 6-Lactoyl-5,6,7,8-tetrahydropterin  (cytosol)
   Genes: Cyan7822_5590

3. Tetrahydrobiopterin:NADP+ oxidoreductase, EC 1.1.1.153
   NADP + Tetrahydrobiopterin <-> H+ + NADPH + 6-Lactoyl-5,6,7,8-tetrahydropterin  (cytosol)
   Genes: Cyan7822_5590

4. 2-Amino-4-hydroxy-6-(erythro-1,2,3-trihydroxypropyl), EC 3.1.3.1
   3 H2O + 7,8-Dihydroneopterin 3'-triphosphate -> 2 H+ + 3 Phosphate + Dihydroneopterin  (cytosol)
   Genes: Cyan7822_5952

5. 2-Amino-4-hydroxy-6-(D-erythro-1,2,3-trihydroxypropyl)-7,8-, EC 4.1.2.25
   Dihydroneopterin -> 6-hydroxymethyl dihydropterin + Glycolaldehyde  (cytosol)
   Genes: Cyan7822_2863

6. 2-Amino-4-hydroxy-6-hydroxymethyl-7,8-dihydropteridine:4-, EC 2.5.1.15
   ABEE + 6-hydroxymethyl dihydropterin -> H2O + Dihydropteroate  (cytosol)
   Genes: Cyan7822_1609

7. 7,8-dihydropteroate:L-glutamate ligase (ADP-forming), EC 6.3.2.12
   L-Glutamate + ATP + Dihydropteroate -> H+ + ADP + Phosphate + Dihydrofolate  (cytosol)
   Genes: Cyan7822_2334

8. ATP:2-amino-4-hydroxy-6-hydroxymethyl-7,8-dihydropteridine, EC 2.7.6.3
   ATP + 6-hydroxymethyl dihydropterin -> AMP + 2-Amino-4-hydroxy-6-hydroxymethyl-7-8-dihydropteridinediphosphate  (cytosol)
   Genes: Cyan7822_1542

9. 2-Amino-4-hydroxy-6-hydroxymethyl-7,8-dihydropteridine-, EC 2.5.1.15
   ABEE + 2-Amino-4-hydroxy-6-hydroxymethyl-7-8-dihydropteridinediphosphate -> PPi + Dihydropteroate  (cytosol)
   Genes: Cyan7822_1609

10. chorismate:L-glutamine aminotransferase, EC 2.6.1.85
   L-Glutamine + Chorismate -> L-Glutamate + ADC  (cytosol)
   Genes: Cyan7822_5560 and Cyan7822_4276

11. Tetrahydrofolate:L-glutamate gamma-ligase (ADP-forming), EC 6.3.2.17
   L-Glutamate + ATP + Tetrahydrofolate -> H+ + ADP + Phosphate + THF-L-glutamate  (cytosol)
   Genes: Cyan7822_2334

12. 4-amino-4-deoxychorismate pyruvate-lyase, EC 4.1.3.38
   ADC -> Pyruvate + H+ + ABEE  (cytosol)
   Genes: Cyan7822_5011

13. Dihydroneopterin triphosphate pyrophosphatase, EC 3.6.1.-
   H2O + 7,8-Dihydroneopterin 3'-triphosphate -> PPi + Dihydroneopterin phosphate  (cytosol)
   Genes: Cyan7822_3747

14. Dihydroneopterin monophosphate dephosphorylase, EC 3.6.1.-
   H2O + Dihydroneopterin phosphate -> H+ + Phosphate + Dihydroneopterin  (cytosol)
   Genes: Cyan7822_3747

15. NADPH:6,7-dihydropteridine oxidoreductase, EC 1.5.1.34
   H+ + NADPH + Dihydrobiopterin -> NADP + Tetrahydrobiopterin  (cytosol)
   Genes: Cyan7822_2825

16. NADH:6,7-dihydropteridine oxidoreductase, EC 1.5.1.34
   NADH + H+ + Dihydrobiopterin -> NAD + Tetrahydrobiopterin  (cytosol)
   Genes: Cyan7822_2825

Genes: Cyan7822_2334, Cyan7822_1609, Cyan7822_1542, Cyan7822_2863, Cyan7822_4179, Cyan7822_1992, Cyan7822_5952, Cyan7822_5011, Cyan7822_5560, Cyan7822_4276, Cyan7822_3747, Cyan7822_2825, Cyan7822_5590

Subsystem: Folate biosynthesis